lexA DNA-binding transcriptional repressor (LexA repressor, lexA, UniProt A6V389)

Organism: Pseudomonas paraeruginosa PA7
EC: 3.4.21.88
Copies in the complex: 2

Function:
Represses a number of genes involved in the response to DNA damage (SOS response), including recA and lexA. In the presence of single-stranded DNA, RecA interacts with LexA causing an autocatalytic cleavage which disrupts the DNA-binding part of LexA, leading to derepression of the SOS regulon and eventually DNA repair.